NDUFS1 (NADH dehydrogenase (ubiquinone) Fe-S protein 1, 75kDa (NADH-coenzyme Q reductase))
Signalling relations curated in SPIKE. Organism: Homo sapiens.

Member of: IP sub-complex (complex)
Interacts with: CASP3 (IP) [PMID 16189514]; HLA-B (Y2H) [PMID 17145710]; MDH2 (IP) [PMID 16189514]